MNXR170437: eukaryotic sulfide quinone oxidoreductase

Reaction: hydrogen sulfide + H(+) + glutathione + a quinone = S-sulfanylglutathione + a quinol
Mass and charge balanced.
EC numbers: 1.8.5.8 (eukaryotic sulfide quinone oxidoreductase)

The same reaction in each source database:
- Rhea 55156: a quinone + hydrogen sulfide + glutathione + H(+) = S-sulfanylglutathione + a quinol
